Pathway figure: Aging, Osteo-Sarcopenia, and Musculoskeletal Mechano-Transduction
Paper: Aging, Osteo-Sarcopenia, and Musculoskeletal Mechano-Transduction. Jenna M. Leser, et al. Front Rehabil Sci. ;2:782848. PMC9396756, F1

Caption: Intersection of the mechano-transduction pathway and the cycle of frailty. (A) Responsive mechano-transduction in youth. Mechanical load is sensed by a pliable cytoskeleton initiating the anabolic responses of both muscle and bone. (B) Impaired mechano-transduction in aging. Mechanical load is sensed by a rigid cytoskeleton, influenced by changes to the microtubule network, a consequence of aging related phenomena, leading to sarcopenia and osteopenia. These musculoskeletal pathologies feed into the cycle of frailty, where reduced strength and mobility, and reduced physical activity propagate the feed forward cycle.
